LSM1
Organism: Homo sapiens
Identifier: O15116
Protein name: U6 snRNA-associated Sm-like protein LSm1

Regulation collected from pathway and interaction resources:
Signalling regulators without a cited paper, each activates LSM1: XRN1 [Wang]
AR (Androgen receptor) regulates transcription of LSM1 [HTRIdb; PMID 20610535]
Binding partners, no direction known: CLIC1 [HPRD, HuRI, IntAct, SPIKE; PMID 14667819, 32296183, 17145710]; EXOSC8 [HPRD, SPIKE; PMID 15231747, 17145710]; GRHPR [HPRD, SPIKE; PMID 15231747, 17145710]; HSP90AA1 [HPRD, SPIKE; PMID 15231747, 16189514]; LSM2 [HINT, HPRD, HuRI, IntAct, SPIKE, Wang; PMID 11920408, 19628699, 33961781, 15231747, 32296183, 16189514]; LSM3 [HINT, HPRD, HuRI, IntAct, SPIKE, Wang; PMID 11920408, 19628699, 26871637, 33961781, 15231747, 25416956, 32296183, 16189514]; LSM4 [HINT, IntAct, Lit-BM-17, SPIKE, Wang; PMID 19628699, 33961781, 15231747, 25416956, 11920408, 16189514]; LSM5 [HINT, HPRD, SPIKE, Wang; PMID 19628699, 33961781, 11920408, 16189514]; LSM6 [HINT, HPRD, IntAct, SPIKE, Wang; PMID 11920408, 19628699, 33961781, 15231747, 16189514]; LSM7 [HINT, HPRD; PMID 11920408, 19628699, 33961781]; NARS1 [HPRD, SPIKE; PMID 15231747, 16713569]; PATL1 [HINT, HuRI, IntAct; PMID 20584987, 33961781, 32296183]; PSMB5 [HPRD, HuRI, IntAct, SPIKE; PMID 15231747, 32296183, 17145710]; PSMB8 [HPRD, HuRI, SPIKE; PMID 15231747, 17145710]; RRP1B [HPRD, SPIKE; PMID 15231747, 17145710]; SMN1 [HPRD, SPIKE; PMID 10851237, 16189514]; UPF2 [HPRD, SPIKE; PMID 15231747]; UXT [HPRD, SPIKE; PMID 15231747, 16189514]; VPS11 [HPRD, SPIKE; PMID 15231747, 16189514]

Intercellular roles and location: intracellular